Carbohydrate biosynthesis in Aspergillus nidulans (strain FGSC A4 / ATCC 38163 / CBS 112.46 / NRRL 194 / M139) (Emericella nidulans)

Class: Carbohydrate biosynthesis

Member: Alpha,alpha-trehalose-phosphate synthase [UDP-forming], gene tpsA, UniProt O59921, EC 2.4.1.15
  D-glucose 6-phosphate + UDP-alpha-D-glucose = alpha,alpha-trehalose 6-phosphate + UDP + H(+) [RHEA:18889]
  Function: Synthase catalytic subunit of the trehalose synthase complex that catalyzes the production of trehalose from glucose-6-phosphate and UDP-alpha-D-glucose in a two step process.
  Evidence for the pathway: curator inference
